CTP(out) + GDP(in) = CTP(in) + GDP(out)
Rhea reaction RHEA:73623

Left side:
- CTP [CTP(4−)] (outside): CHEBI:37563; formula C9H12N3O14P3, charge -4; SMILES Nc1ccn([C@@H]2O[C@H](COP(=O)([O-])OP(=O)([O-])OP(=O)([O-])[O-])[C@@H](O)[C@H]2O)c(=O)n1
- GDP [GDP(3−)] (inside): CHEBI:58189; formula C10H12N5O11P2, charge -3; SMILES Nc1nc2c(ncn2[C@@H]2O[C@H](COP(=O)([O-])OP(=O)([O-])[O-])[C@@H](O)[C@H]2O)c(=O)[nH]1
Right side:
- CTP [CTP(4−)] (inside): CHEBI:37563; formula C9H12N3O14P3, charge -4; SMILES Nc1ccn([C@@H]2O[C@H](COP(=O)([O-])OP(=O)([O-])OP(=O)([O-])[O-])[C@@H](O)[C@H]2O)c(=O)n1
- GDP [GDP(3−)] (outside): CHEBI:58189; formula C10H12N5O11P2, charge -3; SMILES Nc1nc2c(ncn2[C@@H]2O[C@H](COP(=O)([O-])OP(=O)([O-])[O-])[C@@H](O)[C@H]2O)c(=O)[nH]1
Reaction SMILES (left to right): NC1=NC(=O)N([C@@H]2O[C@H](COP(=O)([O-])OP(=O)([O-])OP(=O)([O-])[O-])[C@@H](O)[C@H]2O)C=C1.NC1=NC2=C(N=CN2[C@@H]2O[C@H](COP(=O)([O-])OP(=O)([O-])[O-])[C@@H](O)[C@H]2O)C(=O)N1>>NC1=NC(=O)N([C@@H]2O[C@H](COP(=O)([O-])OP(=O)([O-])OP(=O)([O-])[O-])[C@@H](O)[C@H]2O)C=C1.NC1=NC2=C(N=CN2[C@@H]2O[C@H](COP(=O)([O-])OP(=O)([O-])[O-])[C@@H](O)[C@H]2O)C(=O)N1
Status: approved, transport across a membrane, chemically balanced.

Enzymes curated in Swiss-Prot (2 proteins, 2 organisms):
- Homo sapiens (Human): SLC25A36, Solute carrier family 25 member 36 (Q96CQ1; experimental; PMID:25320081)
- Mus musculus (Mouse): Slc25a36, Solute carrier family 25 member 36 (Q922G0; by similarity)

Literature: PMID:25320081
